# DAAM1
Type: protein
Organism: Homo sapiens
Identifier: Q9Y4D1
Protein name: Disheveled-associated activator of morphogenesis 1

Curated causal relations that act on it:
- DVL1 (Segment polarity protein dishevelled homolog DVL-1) up-regulates the activity of DAAM1 by binding.
  Evidence (PMID 19365405; Homo sapiens): B-catenin-independent wnt signaling can activate rho family gtpases through at least two mechanisms: (1) direct activation of rac1 by dvl;and (2) activation of rhoa via dvl-associated activator of morphogenesis-1 (daam1), possibly through the weak-similarity guaninenucleotide exchange factor (wgef)1.
- DVL1P1 (Putative segment polarity protein dishevelled homolog DVL1P1) up-regulates DAAM1 by binding.
  Evidence (PMID 23151663; Homo sapiens): Importantly, daam1 binds to disheveled (dvl) and thus functions downstream of the frizzled receptors. Little is known of how daam1 is localized and functions in mammalian cells.
- SRC (Proto-oncogene tyrosine-protein kinase Src) up-regulates the activity of DAAM1 by phosphorylation.
  Evidence (PMID 31406243; Homo sapiens): Our findings reveal a novel mechanism by which reversible tyrosine phosphorylation of DAAM1 by Src and PTPN3 regulates actin dynamics and lung cancer invasiveness. PTPN3 suppresses lung cancer cell invasiveness by counteracting Src mediated DAAM1 activation and actin polymerization.